ModelSEED biochemistry: EC 3.2.1 (part 4 of 6)

843 reactions.

rxn23056 | chitotriose beta-N-acetylglucosaminidase | H2O + chitotriose => N-Acetyl-D-glucosamine + Chitobiose | EC 3.2.1.52; dG'0 -3.7 +/- 0.6 kcal/mol (eQuilibrator); MetaCyc RXN-12626
rxn23057 | chitotriose beta-N-acetylglucosaminidase | H2O + chitotriose => N-Acetyl-D-glucosamine + Chitobiose | EC 3.2.1.52; dG'0 -3.7 +/- 0.6 kcal/mol (eQuilibrator); MetaCyc RXN-12626; obsolete duplicate of rxn23056
rxn26149 | RXN0-5226.c | H2O + N-acetyl-beta-D-glucosamine(anhydrous)-N-acetylmuramate => N-Acetyl-beta-D-glucosamine + 1,6-Anhydro-N-acetyl-beta-muramate | EC 3.2.1.52; dG'0 -3.1 +/- 0.5 kcal/mol (eQuilibrator); MetaCyc RXN0-5226
rxn31349 | ATHEX3/HEXO2 (BETA-HEXOSAMINIDASE 2); beta-N-acetylhexosaminidase/ hexosaminidase/ hydrolase, hydrolyzing O-glycosyl compounds | H2O + G13033 <=> N-Acetyl-D-chondrosamine + G08421 | EC 3.2.1.52; also called ATHEX3/HEXO2 (BETA-HEXOSAMINIDASE 2); beta-N-acetylhexosaminidase/ hexosaminidase/ hydrolase, hydrolyzing O-glycosyl compounds; not balanced as written (CPDFORMERROR)
rxn31350 | ATHEX3/HEXO2 (BETA-HEXOSAMINIDASE 2); beta-N-acetylhexosaminidase/ hexosaminidase/ hydrolase, hydrolyzing O-glycosyl compounds | H2O + G06780 <=> N-Acetyl-D-chondrosamine + G08421 | EC 3.2.1.52; also called ATHEX3/HEXO2 (BETA-HEXOSAMINIDASE 2); beta-N-acetylhexosaminidase/ hexosaminidase/ hydrolase, hydrolyzing O-glycosyl compounds; not balanced as written (CPDFORMERROR)
rxn35564 | R06141 | H2O + Chitin <=> 2 N-Acetyl-beta-D-glucosamine | EC 3.2.1.52; KEGG R06141; not balanced as written (MI:C:8/H:15/N:1/O:6/R:-2)
rxn35581 | R06141 | H2O + Chitin <=> 2 N-Acetyl-D-glucosamine | EC 3.2.1.52; KEGG R06141; not balanced as written (MI:C:8/H:15/N:1/O:6/R:-2)
rxn37975 | 3.2.1.52-RXN.e | H2O + N-Acetyl-beta-D-Hexosaminides <=> N-acetyl-beta-D-hexosamines + RH | EC 3.2.1.52; MetaCyc 3.2.1.52-RXN; also called N-acetyl-beta-D-hexosaminidase; N-acetyl-beta-hexosaminidase; N-acetylhexosaminidase; beta-D-N-acetylhexosaminidase; not balanced as written (MI:H:-1/O:-1); obsolete duplicate of rxn17969, rxn17970
rxn38348 | RXN-11622.e | H2O + N-ACETYL-D-GALACTOSALAMINYL-R <=> N-Acetyl-beta-D-galactosamine + Glycans | EC 3.2.1.52; MetaCyc RXN-11622; not balanced as written (CPDFORMERROR); obsolete duplicate of rxn21998, rxn21999
rxn38527 | RXN0-5226.e | H2O + N-acetyl-beta-D-glucosamine(anhydrous)-N-acetylmuramate => N-Acetyl-beta-D-glucosamine + 1,6-Anhydro-N-acetyl-beta-muramate | EC 3.2.1.52; dG'0 -3.1 +/- 0.5 kcal/mol (eQuilibrator); MetaCyc RXN0-5226; obsolete duplicate of rxn26149
rxn41480 | unnamed reaction | H2O + N-Acetyl-beta-D-Hexosaminides <=> Alcohols + N-acetyl-beta-D-hexosamines | EC 3.2.1.52; MetaCyc 3.2.1.52-RXN
rxn17971 | beta-N-acetylgalactosaminidase | H2O + beta-Acetylgalactosaminides <=> N-acetyl-D-galactosamine + RH | EC 3.2.1.53; MetaCyc 3.2.1.53-RXN; also called N-acetyl-beta-D-galactosaminidase; N-acetyl-beta-galactosaminidase; N-acetylgalactosaminidase; beta-D-N-acetylgalactosaminidase; not balanced as written (MI:H:-1/O:-1)
rxn42067 | unnamed reaction | H2O + beta-Acetylgalactosaminides <=> Alcohol + N-acetyl-D-galactosamine | EC 3.2.1.53; MetaCyc 3.2.1.53-RXN
rxn06316 | Cyclomaltodextrin dextrin-hydrolase (decyclizing) | H2O + Cyclomaltodextrin <=> Maltodextrin | EC 3.2.1.54; KEGG R03122; Rhea 23980, 23981, 23982, 23983; not balanced as written (MI:C:-12/H:-22/O:-11/R:2)
rxn15592 | R06160 | H2O + Cyclomaltodextrin <=> Amylose | EC 3.2.1.54; KEGG R06160; not balanced as written (MI:C:-18/H:-32/O:-16/R:2)
rxn19335 | cyclomaltodextrin dextrin-hydrolase (decyclizing) | H2O + Cyclodextrins <=> Maltodextrins | EC 3.2.1.54; MetaCyc CYCLOMALTODEXTRINASE-RXN; also called cyclodextrinase; cycloheptaglucanase; cyclohexaglucanase; cyclomaltodextrinase; not balanced as written (CPDFORMERROR)
rxn06036 | alpha-L-arabinan arabinofuranohydrolase | H2O => L-Arabinose | EC 3.2.1.55; KEGG R01762, R04938; not balanced as written (MI:C:5/H:8/O:4)
rxn09988 | alpha-N-arabinofuranosidase | 3 H2O + Arabinan <=> 3 L-Arabinose | EC 3.2.1.55; not balanced as written (MI:R:-2)
rxn15246 | alpha-L-arabinan arabinofuranohydrolase | H2O => beta-L-Arabinose | EC 3.2.1.55; KEGG R01762; not balanced as written (MI:C:5/H:8/O:4)
rxn15247 | alpha-L-arabinan arabinofuranohydrolase | H2O => alpha-L-Arabinose | EC 3.2.1.55; KEGG R01762; MetaCyc 3.2.1.55-RXN; not balanced as written (MI:C:5/H:8/O:4)
rxn17972 | alpha-L-arabinosidase | H2O + 1-5-L-Arabinooligosaccharides <=> alpha-L-Arabinose | EC 3.2.1.55; MetaCyc 3.2.1.55-RXN; also called L-arabinosidase; alpha-L-arabinanase; alpha-L-arabinofuranoside arabinofuranohydrolase; alpha-L-arabinofuranoside hydrolase; not balanced as written (MI:C:-25/H:-40/O:-21/R:-2)
rxn17973 | alpha-L-arabinosidase | H2O + 1-5-L-Arabinooligosaccharides <=> alpha-L-Arabinose | EC 3.2.1.55; MetaCyc 3.2.1.55-RXN; also called L-arabinosidase; alpha-L-arabinanase; alpha-L-arabinofuranoside arabinofuranohydrolase; alpha-L-arabinofuranoside hydrolase; not balanced as written (MI:C:-25/H:-40/O:-21/R:-2); obsolete duplicate of rxn17972
rxn41076 | unnamed reaction | H2O + p-nitrophenyl-alpha-L-arabinofuranoside <=> PNP + alpha-L-Arabinose | EC 3.2.1.55; MetaCyc RXN-19769
rxn03110 | 3-D-Glucuronosyl-N2,6-disulfo-beta-D-glucosamine glucuronohydrolase | H2O + 3-D-Glucuronosyl-N2,6-disulfo-beta-D-glucosamine <=> Glucuronate + N2,6-Disulfo-D-glucosamine | EC 3.2.1.56; dG'0 -2.1 +/- 0.6 kcal/mol (eQuilibrator); KEGG R04512
rxn07063 | rxn07063 | H2O => Glucuronate + N2,6-Disulfo-D-glucosamine | EC 3.2.1.56; not balanced as written (MI:C:12/H:18/N:1/O:17/S:2|CI:-3)
rxn15475 | 3-D-Glucuronosyl-N2,6-disulfo-beta-D-glucosamine glucuronohydrolase | H2O + 3-D-Glucuronosyl-N2,6-disulfo-beta-D-glucosamine <=> N2,6-Disulfo-D-glucosamine + beta-D-Glucuronic acid | EC 3.2.1.56; dG'0 -2.2 +/- 0.5 kcal/mol (eQuilibrator); KEGG R04512
rxn17974 | glucuronosyl-disulfoglucosamine glucuronidase | H2O + 3-D-glucuronosyl-N2-,6-disulo-beta-D-glucosamine <=> GLUCURONATE + N6-O-disulfo-D-glucosamine | EC 3.2.1.56; dG'0 -0.2 +/- 0.5 kcal/mol (eQuilibrator); MetaCyc 3.2.1.56-RXN; also called 3-D-glucuronsyl-2-N,6-disulfo-beta-D-glucosamine glucuronohydrolase; 3-D-glucuronsyl-N2,6-disulfo-beta-D-glucosamine glucuronohydrolase; glycuronidase
rxn44869 | unnamed reaction | H2O + 4-deoxy-beta-L-erythro-hex-4-enopyranuronosyl-(1,4)-D-N-sulfoglucosamine 6-O-sulfate <=> 5-Dehydro-4-deoxy-D-glucuronate + N6-O-disulfo-D-glucosamine | EC 3.2.1.56; dG'0 -2.3 +/- 0.5 kcal/mol (eQuilibrator); MetaCyc RXN-16484
rxn17976 | pullulan 4-glucanohydrolase (isopanose-forming) | H2O + Pullulans <=> alpha-D-glucopyranosyl-(1->4)-[alpha-D-glucopyranosyl-(1->6)]-D-glucose | EC 3.2.1.57; MetaCyc 3.2.1.57-RXN; also called isopullulanase; not balanced as written (MI:C:-36/H:-60/O:-31/R:-2)
rxn40778 | unnamed reaction | H2O + Pullulans <=> 2 alpha-D-glucopyranosyl-(1->4)-[alpha-D-glucopyranosyl-(1->6)]-D-glucose | EC 3.2.1.57; MetaCyc 3.2.1.57-RXN; not balanced as written (MI:C:-18/H:-28/O:-15/R:-2)
rxn15576 | R06078 | H2O + 1,3-beta-Glucan <=> alpha-D-Glucose | EC 3.2.1.58; KEGG R06078; not balanced as written (MI:R:-2)
rxn17979 | exo-maltotetraohydrolase | H2O => Maltotetraose | EC 3.2.1.60; MetaCyc 3.2.1.60-RXN; also called 1,4-alpha-D-glucan maltotetraohydrolase; 4-alpha-D-glucan maltotetraohydrolase; glucan 1,4-alpha-maltotetraohydrolase; not balanced as written (MI:C:24/H:40/O:20)
rxn17980 | (1->3)-(1->4)-alpha-D-glucan 4-glucanohydrolase | Nigerans <=> Nigerose + 4-alpha-D-nigerosylglucose | EC 3.2.1.61; MetaCyc 3.2.1.61-RXN; also called 1,3-1,4-alpha-D-glucan 4-glucanohydrolase; mycodextranase; not balanced as written (MI:C:12/H:24/O:11/R:-2)
rxn41200 | unnamed reaction | H2O + Nigerans <=> Nigerose + 4-alpha-D-nigerosylglucose | EC 3.2.1.61; MetaCyc 3.2.1.61-RXN; not balanced as written (MI:C:12/H:22/O:10/R:-2)
rxn06013 | Glycosyl-N-acylsphingosine glycohydrolase | H2O + Glycosyl-N-acylsphingosine <=> Ceramide + Sugar | EC 3.2.1.62; KEGG R01501; not balanced as written (CPDFORMERROR)
rxn19867 | cerebrosidase | H2O + Glycosyl-N-acylsphingosine <=> Ceramides + Sugar | EC 3.2.1.62; MetaCyc GLYCOSYLCERAMIDASE-RXN; also called glycosyl ceramide glycosylhydrolase; glycosyl-N-acylsphingosine glycohydrolase; glycosylceramidase; lactase-phlorizin hydrolase; not balanced as written (CPDFORMERROR)
rxn43709 | unnamed reaction | H2O + Glycosyl-N-acylsphingosine <=> Ceramide + D-aldohexoses | EC 3.2.1.62; MetaCyc GLYCOSYLCERAMIDASE-RXN; not balanced as written (CPDFORMERROR)
rxn02977 | 2-alpha-L-FUcopyranosyl-beta-D-galactoside fucohydrolase | H2O + Methyl-2-alpha-L-fucopyranosyl-beta-D-galactoside <=> L-Fucose + Methyl beta-D-galactoside | EC 3.2.1.63; dG'0 -3.0 +/- 0.6 kcal/mol (eQuilibrator); KEGG R04270; MetaCyc 12-ALPHA-L-FUCOSIDASE-RXN; Rhea 10816, 10817, 10818, 10819; also called 1,2-alpha-L-fucosidase; almond emulsin fucosidase; alpha-(1->2)-L-fucosidase
rxn07051 | rxn07051 | H2O => L-Fucose + Methyl beta-D-galactoside | EC 3.2.1.63; not balanced as written (MI:C:13/H:24/O:10)
rxn17378 | alpha-(1->2)-L-fucosidase | H2O + Methyl-2-alpha-L-fucopyranosyl-beta-D-galactoside <=> L-Fucose + Methyl beta-D-galactoside | EC 3.2.1.63; dG'0 -3.0 +/- 0.6 kcal/mol (eQuilibrator); KEGG R04270; MetaCyc 12-ALPHA-L-FUCOSIDASE-RXN; Rhea 10816, 10817, 10818, 10819; also called 1,2-alpha-L-fucosidase; 2-alpha-L-FUcopyranosyl-beta-D-galactoside fucohydrolase; 2-alpha-L-fucopyranosyl-beta-D-galactoside fucohydrolase; almond emulsin fucosidase; obsolete duplicate of rxn02977
rxn17981 | beta-2,6-fructan-6-levanbiohydrolase | H2O + Levan <=> Levanbiose | EC 3.2.1.64; MetaCyc 3.2.1.64-RXN; also called (2->6)-beta-D-fructofuranan 6-(beta-D-fructosyl)-D-fructose-hydrolase; 2,6-beta-D-fructan 6-beta-D-fructofuranosylfructohydrolase; 2,6-beta-D-fructan 6-levanbiohydrolase; 2,6-beta-fructan 6-levanbiohydrolase; not balanced as written (MI:C:-12/H:-21/O:-11/R:-1)
rxn06945 | 2,6-beta-D-Fructan fructanohydrolase | H2O => Levan n | EC 3.2.1.65; not balanced as written (MI:C:18/H:30/O:15)
rxn17982 | levanase | H2O + Levan <=> Fructooligosaccharides | EC 3.2.1.65; MetaCyc 3.2.1.65-RXN; also called (2->6)-beta-D-fructan fructanohydrolase; 2,6-beta-D-fructan fructanohydrolase; levan hydrolase; not balanced as written (CPDFORMERROR)
rxn01760 | Quercitrin 3-L-rhamnohydrolase | Quercetin + L-Rhamnose => H2O + H+ + Quercitrin | EC 3.2.1.66; KEGG R02436; MetaCyc QUERCITRINASE-RXN; Rhea 17465, 17466, 17467, 17468; also called quercitrinase
rxn15335 | Quercitrin 3-L-rhamnohydrolase | Quercetin + beta-L-Rhamnose => H2O + H+ + Quercitrin | EC 3.2.1.66; KEGG R02436; MetaCyc QUERCITRINASE-RXN
rxn15336 | Quercitrin 3-L-rhamnohydrolase | Quercetin + alpha-L-Rhamnose => H2O + H+ + Quercitrin | EC 3.2.1.66; KEGG R02436
rxn20659 | quercitrin 3-L-rhamnohydrolase | Quercetin + L-Rhamnose => H2O + H+ + Quercitrin | EC 3.2.1.66; KEGG R02436; MetaCyc QUERCITRINASE-RXN; Rhea 17465, 17466, 17467, 17468; also called quercitrinase; obsolete duplicate of rxn01760
rxn33476 | Quercitrin 3-L-rhamnohydrolase | Quercetin + L-Rhamnose => H2O + H+ + quercetin 3-O-rhamnoside | EC 3.2.1.66
rxn05122 | R07413 | H2O + Digalacturonate <=> 2 D-Galacturonate | EC 3.2.1.67; dG'0 -1.5 +/- 0.7 kcal/mol (eQuilibrator); KEGG R07413; MetaCyc RXN-19792
rxn15677 | R07413 | H2O + Digalacturonate <=> 2 galacturonate | EC 3.2.1.67; dG'0 -2.7 +/- 0.5 kcal/mol (eQuilibrator); KEGG R07413
rxn22743 | RXN-12280.c | H2O + Branched-Unphos-Amylopectin-Tails <=> Amylopectin + Linear-Malto-Oligosaccharides | EC 3.2.1.68; MetaCyc RXN-12280; not balanced as written (CPDFORMERROR)
rxn22744 | RXN-12280.d | H2O + Branched-Unphos-Amylopectin-Tails <=> Amylopectin + Linear-Malto-Oligosaccharides | EC 3.2.1.68; MetaCyc RXN-12280; not balanced as written (CPDFORMERROR); obsolete duplicate of rxn22743
rxn23920 | RXN-4301.c | Glycogens <=> Maltodextrins | EC 3.2.1.68; MetaCyc RXN-4301; not balanced as written (MI:C:-186/H:-309/O:-155/R:-1)
rxn28284 | RXN-4301.d | 6-alpha-D--1-4-alpha-D-Glucano--Glucan <=> CPD-1790 | EC 3.2.1.68; not balanced as written (CPDFORMERROR)
rxn17985 | glucodextrinase | H2O + DEXTRAN <=> Glucose | EC 3.2.1.70; MetaCyc 3.2.1.70-RXN; also called exo-1,6-beta-glucosidase; glucan 1,6-alpha-glucosidase; glucan 6-alpha-D-glucohydrolase; glucan alpha-1,6-D-glucohydrolase; not balanced as written (MI:C:-48/H:-80/O:-41/R:-2)
rxn17986 | endo-(1->2)-beta-D-glucanase | H2O + 1-2-Beta-D-Glucans <=> Oligosaccharides | EC 3.2.1.71; MetaCyc 3.2.1.71-RXN; also called 1,2-beta-D-glucan glucanohydrolase; 2-beta-D-glucan glucanohydrolase; beta-D-1,2-glucanase; endo-1,2-beta-glucanase; not balanced as written (CPDFORMERROR)
rxn17987 | beta-1,3'-xylanase | H2O + 1-3-D-xylooligosaccharides <=> beta-D-Xylose | EC 3.2.1.72; MetaCyc 3.2.1.72-RXN; also called 1,3-beta-D-xylan xylohydrolase; 1,3-beta-D-xylosidase, exo-1,3-beta-xylosidase; 3-beta-D-xylan xylohydrolase; exo-beta-1,3'-xylanase; not balanced as written (MI:C:-10/H:-16/O:-9/R:-2)
rxn17988 | beta-(1->4)-D-glucan 4-glucanohydrolase | H2O + Lichenin <=> Short-glucans | EC 3.2.1.73; MetaCyc 3.2.1.73-RXN; also called (1->3)-(1->4)-beta-D-glucan 4-glucanohydrolase; 1,3,1,4-beta-glucan 4-glucanohydrolase; 1,3,1,4-beta-glucan endohydrolase; 1,3-1,4-beta-D-glucan 4-glucanohydrolase; not balanced as written (CPDFORMERROR)
rxn01051 | cellotriose glucohydrolase | H2O + Cellotriose => D-Glucose + CELB | EC 3.2.1.74; dG'0 -3.3 +/- 1.6 kcal/mol (dGPredictor); KEGG R01444, R06105
rxn02695 | 1,4-beta-D-Glucan glucohydrolase | H2O + Cellotetraose <=> D-Glucose + Cellotriose | EC 3.2.1.74; dG'0 -3.3 +/- 1.6 kcal/mol (dGPredictor); KEGG R03801, R06106
rxn02696 | 1,4-beta-D-Glucan glucohydrolase | H2O + Cellopentaose => D-Glucose + Cellotetraose | EC 3.2.1.74; dG'0 -4.8 +/- 0.5 kcal/mol (eQuilibrator); KEGG R03802, R06107
rxn03487 | 1,4-beta-D-Glucan glucohydrolase | H2O + Celloheptaose <=> D-Glucose + Cellohexaose | EC 3.2.1.74; dG'0 -1.7 +/- 0.6 kcal/mol (eQuilibrator); KEGG R05141, R06108
rxn03488 | 1,4-beta-D-Glucan glucohydrolase | H2O + Cellohexaose => D-Glucose + Cellopentaose | EC 3.2.1.74; dG'0 -3.3 +/- 1.6 kcal/mol (dGPredictor); KEGG R05142, R06109
rxn15202 | cellotriose glucohydrolase | H2O + Cellotriose <=> alpha-Cellobiose + alpha-D-Glucose | EC 3.2.1.74; KEGG R01444
rxn15203 | cellotriose glucohydrolase | H2O + Cellotriose <=> beta-D-Glucose + beta-Cellobiose | EC 3.2.1.74; KEGG R01444
rxn15425 | 1,4-beta-D-Glucan glucohydrolase | H2O + Cellotetraose <=> beta-D-Glucose + Cellotriose | EC 3.2.1.74; KEGG R03801, R06106
rxn15426 | 1,4-beta-D-Glucan glucohydrolase | H2O + Cellotetraose <=> Cellotriose + alpha-D-Glucose | EC 3.2.1.74; KEGG R03801, R06106
rxn15427 | 1,4-beta-D-Glucan glucohydrolase | H2O + Cellopentaose => beta-D-Glucose + Cellotetraose | EC 3.2.1.74; dG'0 -4.6 +/- 0.5 kcal/mol (eQuilibrator); KEGG R03802, R06107
rxn15428 | 1,4-beta-D-Glucan glucohydrolase | H2O + Cellopentaose => Cellotetraose + alpha-D-Glucose | EC 3.2.1.74; dG'0 -4.6 +/- 0.5 kcal/mol (eQuilibrator); KEGG R03802, R06107
rxn15520 | 1,4-beta-D-Glucan glucohydrolase | H2O + Celloheptaose <=> beta-D-Glucose + Cellohexaose | EC 3.2.1.74; dG'0 -1.5 +/- 0.6 kcal/mol (eQuilibrator); KEGG R05141, R06108
rxn15521 | 1,4-beta-D-Glucan glucohydrolase | H2O + Celloheptaose <=> Cellohexaose + alpha-D-Glucose | EC 3.2.1.74; dG'0 -1.5 +/- 0.6 kcal/mol (eQuilibrator); KEGG R05141, R06108
rxn15522 | R06109 | H2O + Cellohexaose <=> beta-D-Glucose + Cellopentaose | EC 3.2.1.74; dG'0 -3.1 +/- 0.5 kcal/mol (eQuilibrator); KEGG R05142, R06109; also called 1,4-beta-D-Glucan glucohydrolase
rxn15523 | R06109 | H2O + Cellohexaose <=> Cellopentaose + alpha-D-Glucose | EC 3.2.1.74; dG'0 -3.1 +/- 0.5 kcal/mol (eQuilibrator); KEGG R05142, R06109; also called 1,4-beta-D-Glucan glucohydrolase
rxn15585 | R06104 | H2O + CELB <=> 2 alpha-D-Glucose | EC 3.2.1.74; dG'0 -2.4 +/- 0.6 kcal/mol (openTECR); KEGG R06104
rxn15586 | R06105 | H2O + Cellotriose => CELB + beta-D-Glucose | EC 3.2.1.74; KEGG R06105
rxn15587 | R06105 | H2O + Cellotriose => CELB + alpha-D-Glucose | EC 3.2.1.74; KEGG R06105
rxn17989 | exo-beta-1,4-glucosidase | (nothing) => beta-D-Glucose | EC 3.2.1.74; MetaCyc 3.2.1.74-RXN; also called 1,4-beta-D-glucan glucohydrolase; 4-beta-D-glucan glucohydrolase; beta-1,4-beta-glucanase; beta-glucosidase; not balanced as written (MI:C:6/H:12/O:6)
rxn17990 | 1,6-beta-D-glucan glucanohydrolase | 1-6-beta-D-Glucan <=> Oligomers-Of-16beta-D-Glucans | EC 3.2.1.75; MetaCyc 3.2.1.75-RXN; also called 6-beta-D-glucan glucanohydrolase; beta-1,6-glucan 6-glucanohydrolase; beta-1,6-glucan hydrolase; beta-1,6-glucanase-pustulanase
rxn07613 | rxn07613 | H2O => L-Iduronic acid | EC 3.2.1.76; not balanced as written (MI:C:6/H:7/O:6|CI:-1)
rxn17991 | L-iduronidase | H2O + DERMATAN-L-IDURONATE <=> IdoA + Dermatan-NacGal | EC 3.2.1.76; MetaCyc 3.2.1.76-RXN; also called alpha-L-iduronidase; glycosaminoglycan alpha-L-iduronohydrolase; not balanced as written (MI:C:-40/H:-60/N:-2/O:-32/R:-1|CI:1)
rxn44975 | unnamed reaction | H2O + Dermatan-Sulfate <=> IdoA + Dermatan-NacGal | EC 3.2.1.76; MetaCyc 3.2.1.76-RXN; not balanced as written (MI:C:-40/H:-56/N:-2/O:-44/R:-1/S:-4|CI:5)
rxn17992 | mannan 1,2-(1,3)-alpha-mannosidase | H2O + Mannan <=> 16-Alpha-D-Mannan-Backbones + MANNOSE | EC 3.2.1.77; MetaCyc 3.2.1.77-RXN; also called (1->2)-(1->3)-alpha-D-mannan mannohydrolase; 1,2-1,3-alpha-D-mannan mannohydrolase; exo-1,2-1,3-alpha-mannosidase
rxn41678 | unnamed reaction | 3 H2O + Branched-alpha-1-6-mannans <=> 3 D-Mannose + Unbranched-1-6-Mannan | EC 3.2.1.77; MetaCyc 3.2.1.77-RXN
rxn14221 | 4-beta-D-mannan mannanohydrolase | H2O <=> 1,4-beta-D-Mannooligosaccharide | EC 3.2.1.78; KEGG R08612; not balanced as written (MI:C:6/H:10/O:5)
rxn17993 | endo-beta-mannanase | Mannan <=> Short-Mannan | EC 3.2.1.78; MetaCyc 3.2.1.78-RXN; also called 1,4-beta-D-mannan mannanohydrolase; 4-beta-D-mannan mannanohydrolase; beta-1, 4-mannan 4-mannanohydrolase; beta-D-mannanase
rxn45514 | unnamed reaction | H2O + Mannan <=> 2 Short-Mannan | EC 3.2.1.78; MetaCyc 3.2.1.78-RXN; not balanced as written (MI:C:24/H:38/O:20/R:2)
rxn15088 | beta-D-Fructan fructohydrolase | H2O + Levan <=> D-Fructose | EC 3.2.1.80; KEGG R00879
rxn17996 | exo-beta-fructosidase | (nothing) => beta-D-Fructose | EC 3.2.1.80; MetaCyc 3.2.1.80-RXN; also called beta-D-fructan fructohydrolase; exo-beta-D-fructosidase; fructan beta-fructosidase; fructan exohydrolase; not balanced as written (MI:C:6/H:12/O:6)
rxn23749 | exo-beta-fructosidase | H2O + 1F-beta-D-Fructosylsucrose => Sucrose + D-Fructose | EC 3.2.1.80; MetaCyc RXN-1841; also called beta-D-fructan fructohydrolase; exo-beta-D-fructosidase; fructan beta-fructosidase; fructan exohydrolase
rxn23750 | exo-beta-fructosidase | H2O + 1F-beta-D-Fructosylsucrose => Sucrose + D-Fructose | EC 3.2.1.80; MetaCyc RXN-1841; also called beta-D-fructan fructohydrolase; exo-beta-D-fructosidase; fructan beta-fructosidase; fructan exohydrolase; obsolete duplicate of rxn23749, rxn38362
rxn37232 | exo-beta-fructosidase | H2O + 1F-beta-D-Fructosylsucrose => Sucrose + beta-D-Fructose | EC 3.2.1.80; MetaCyc RXN-1841; also called beta-D-fructan fructohydrolase; exo-beta-D-fructosidase; fructan beta-fructosidase; fructan exohydrolase
rxn37233 | exo-beta-fructosidase | H2O + 1F-beta-D-Fructosylsucrose => Sucrose + beta-D-Fructose | EC 3.2.1.80; MetaCyc RXN-1841; also called beta-D-fructan fructohydrolase; exo-beta-D-fructosidase; fructan beta-fructosidase; fructan exohydrolase; obsolete duplicate of rxn37232, rxn38363
rxn37976 | 3.2.1.80-RXN.e | (nothing) => beta-D-Fructose | EC 3.2.1.80; MetaCyc 3.2.1.80-RXN; also called beta-D-fructan fructohydrolase; exo-beta-D-fructosidase; exo-beta-fructosidase; fructan beta-fructosidase; not balanced as written (MI:C:6/H:12/O:6); obsolete duplicate of rxn17996
rxn38362 | RXN-1841.e | H2O + 1F-beta-D-Fructosylsucrose => Sucrose + D-Fructose | EC 3.2.1.80; MetaCyc RXN-1841; also called beta-D-fructan fructohydrolase; exo-beta-D-fructosidase; exo-beta-fructosidase; fructan beta-fructosidase; obsolete duplicate of rxn23749, rxn23750
rxn38363 | RXN-1841.e.maizeexp.BETA-D-FRUCTOSE | H2O + 1F-beta-D-Fructosylsucrose => Sucrose + beta-D-Fructose | EC 3.2.1.80; MetaCyc RXN-1841; also called beta-D-fructan fructohydrolase; exo-beta-D-fructosidase; exo-beta-fructosidase; fructan beta-fructosidase; obsolete duplicate of rxn37232, rxn37233
rxn17997 | AgaA | H2O + Agaroses <=> Neoagaro-oligosaccharides | EC 3.2.1.81; MetaCyc 3.2.1.81-RXN; also called AgaB; agarase (ambiguous); agarose 3-glycanohydrolase (incorrect); agarose 4-glycanohydrolase; not balanced as written (MI:H:-1/O:-1/R:-1)
rxn17998 | AgaA | H2O + Agaroses <=> Neoagaro-oligosaccharides | EC 3.2.1.81; MetaCyc 3.2.1.81-RXN; also called AgaB; agarase (ambiguous); agarose 3-glycanohydrolase (incorrect); agarose 4-glycanohydrolase; not balanced as written (MI:H:-1/O:-1/R:-1); obsolete duplicate of rxn17997
rxn22889 | RXN-12423.c | H2O + Agaroses <=> 3,6-anhydro-alpha-L-galactopyranosyl-(1->3)-D-galactose + neoagarotetraose | EC 3.2.1.81; MetaCyc RXN-12423; not balanced as written (MI:C:12/H:20/O:9/R:-2)
rxn22890 | RXN-12423.p | H2O + Agaroses <=> 3,6-anhydro-alpha-L-galactopyranosyl-(1->3)-D-galactose + neoagarotetraose | EC 3.2.1.81; MetaCyc RXN-12423; not balanced as written (MI:C:12/H:20/O:9/R:-2); obsolete duplicate of rxn22889
rxn22891 | RXN-12424.c | H2O + Agaroses <=> neoagarotetraose + neoagarohexaose | EC 3.2.1.81; MetaCyc RXN-12424; not balanced as written (MI:C:36/H:56/O:27/R:-2)
rxn18000 | kappa-carrageenan 4-beta-D-glycanohydrolase (configuration-retaining) | H2O + kappa-Carrageenan <=> 3,6-anhydro-alpha-D-galactopyranosyl-(1->3)-4-O-sulfo-D-galactose + neocarratetraose 4-O-disulfate | EC 3.2.1.83; MetaCyc 3.2.1.83-RXN; also called kappa-carrageenan 4-beta-D-glycanohydrolase; kappa-carrageenase; not balanced as written (MI:C:12/H:19/O:12/R:-2/S:1|CI:-1)
rxn18001 | exo-1,3-alpha-glucanase | (nothing) => alpha-D-Glucose | EC 3.2.1.84; also called 1,3-alpha-D-glucan 3-glucohydrolase; 3-alpha-D-glucan 3-glucohydrolase; glucan 1,3-alpha-glucosidase; glucosidase II; not balanced as written (MI:C:6/H:12/O:6)
rxn02332 | Lactose 6-phosphate 6-phosphogalactohydrolase | H2O + Lactose-6-phosphate <=> beta-D-Glucose + 6-Phospho-D-galactose | EC 3.2.1.85; dG'0 -2.5 +/- 0.8 kcal/mol (eQuilibrator); KEGG R03256, R06110; MetaCyc LACTOSE6P-HYDROXY-RXN; Rhea 42404, 42405, 42406, 42407; also called 6-phospho-lactosidase
rxn06349 | 6-Phospho-beta-D-galactoside 6-phosphogalactohydrolase | H2O + 6-Phospho-beta-D-galactoside <=> Alcohol + 6-Phospho-D-galactose | EC 3.2.1.85; KEGG R03255
rxn07047 | rxn07047 | H2O => beta-D-Glucose + 6-Phospho-D-galactose | EC 3.2.1.85; not balanced as written (MI:C:12/H:21/O:14/P:1|CI:-2)
rxn10852 | 6-phospho-beta-galactosidase | H2O + Lactose-6-phosphate <=> D-Glucose + 6-Phospho-D-galactose | EC 3.2.1.85; dG'0 -3.3 +/- 1.6 kcal/mol (dGPredictor); MetaCyc LACTOSE6P-HYDROXY-RXN; BiGG 6PGALSZ; also called phosphpo-beta-galactosidase
rxn11243 | phosphpo-beta-galactosidase | H2O + Lactose-6-phosphate <=> D-Glucose + 6-Phospho-D-galactose | EC 3.2.1.85; dG'0 -3.3 +/- 1.6 kcal/mol (dGPredictor); MetaCyc LACTOSE6P-HYDROXY-RXN; BiGG 6PGALSZ; also called 6-phospho-beta-galactosidase; obsolete duplicate of rxn10852
rxn18993 | phospho-beta-galactosidase | H2O + 6-Phospho-b-D-galactosides <=> 6-Phospho-D-galactose + Alcohols | EC 3.2.1.85; MetaCyc 6-PHOSPHO-BETA-GALACTOSIDASE-RXN; also called 6-phospho-beta-D-galactosidase; 6-phospho-beta-D-galactoside 6-phosphogalactohydrolase; 6-phospho-beta-galactosidase; beta-D-phosphogalactoside galactohydrolase
rxn00608 | 6-phospho-beta-D-glucosyl-(1->4)-D-glucose 6-phosphoglucohydrolase | H2O + cellobiose 6-phoshate => D-Glucose + D-glucose-6-phosphate | EC 3.2.1.86; dG'0 -4.9 +/- 0.6 kcal/mol (eQuilibrator); KEGG R00839; BiGG PGGH; also called 6-Phospho-beta-D-glucosyl-(1,4)-D-gluxose glucohydrolase; 6-phospho-beta-glucosidase
rxn03481 | Arbutin 6-phosphate glucohydrolase | Quinol + beta-D-Glucose 6-phosphate => H2O + Arbutin-6P | EC 3.2.1.86; dG'0 -13.8 +/- 0.5 kcal/mol (eQuilibrator); KEGG R05133; MetaCyc RXN0-5295; Rhea 28510, 28511, 28512, 28513
rxn03482 | Salicin 6-phosphate glucohydrolase | beta-D-Glucose 6-phosphate + Saligenin => H2O + Salicin-6P | EC 3.2.1.86; dG'0 -13.8 +/- 0.5 kcal/mol (eQuilibrator); KEGG R05134; MetaCyc RXN0-5297; Rhea 33127, 33128, 33129, 33130
rxn08025 | Arbutin 6-phosphate glucohydrolase | D-glucose-6-phosphate + Quinol => H2O + Arbutin-6P | EC 3.2.1.86; dG'0 -12.3 +/- 0.5 kcal/mol (eQuilibrator); BiGG AB6PGH
rxn15078 | 6-phospho-beta-D-glucosyl-(1->4)-D-glucose 6-phosphoglucohydrolase | H2O + cellobiose 6-phoshate <=> beta-D-Glucose + beta-D-Glucose 6-phosphate | EC 3.2.1.86; dG'0 -3.2 +/- 0.6 kcal/mol (eQuilibrator); KEGG R00839; MetaCyc 6-PHOSPHO-BETA-GLUCOSIDASE-RXN; also called 6-phospho-beta-D-glucosyl-(1,4)-D-glucose glucohydrolase; 6-phospho-beta-D-glucosyl-(1->4)-D-glucose glucohydrolase; 6-phospho-beta-glucosidase; phospho-beta-glucosidase
rxn42471 | unnamed reaction | H2O + N-monoacetylchitobiose 6'-phosphate => GLUM + N-Acetyl-D-glucosamine 6-phosphate | EC 3.2.1.86; dG'0 -3.6 +/- 0.6 kcal/mol (eQuilibrator); MetaCyc RXN0-7002; Rhea 35087, 35088, 35089, 35090
rxn18002 | capsular polysaccharide galactohydrolase | H2O => Gal-1->2-(GlcUA-1->2)-Man-1->3-Gal | EC 3.2.1.87; MetaCyc 3.2.1.87-RXN; also called Aerobacter-capsular-polysaccharide galactohydrolase; capsular-polysaccharide endo-1,3-alpha-galactosidase; polysaccharide depolymerase; not balanced as written (MI:C:26/H:41/O:20|CI:-1)
rxn06035 | beta-L-Arabinoside arabinohydrolase | H2O + beta-L-Arabinoside <=> Alcohol + L-Arabinose | EC 3.2.1.88; KEGG R01760
rxn15242 | beta-L-Arabinoside arabinohydrolase | H2O + beta-L-Arabinoside <=> Alcohol + beta-L-Arabinose | EC 3.2.1.88; KEGG R01760
rxn15243 | beta-L-Arabinoside arabinohydrolase | H2O + beta-L-Arabinoside <=> Alcohol + alpha-L-Arabinose | EC 3.2.1.88; KEGG R01760
rxn19230 | beta-L-arabinoside arabinohydrolase | H2O + Beta-L-arabinosides <=> Alcohols + L-ARABINOSE | EC 3.2.1.88; MetaCyc BETA-L-ARABINOSIDASE-RXN; also called beta-L-arabinosidase; vicianosidase
rxn43690 | unnamed reaction | H2O + Beta-L-arabinosides <=> Alcohols + beta-L-arabinopyranose | EC 3.2.1.88; MetaCyc BETA-L-ARABINOSIDASE-RXN
rxn18003 | arabinogalactan endo-1,4-beta-galactosidase | H2O + Arabinogalactan <=> a-galctotetrose | EC 3.2.1.89; MetaCyc 3.2.1.89-RXN; also called arabinogalactan 4-beta-D-galactanohydrolase; arabinogalactanase; endo-1,4-beta-galactanase; galactanase; not balanced as written (CPDFORMERROR)
rxn40784 | unnamed reaction | H2O + Plant-Arabinogalactans-I <=> a-galctotetrose | EC 3.2.1.89; MetaCyc 3.2.1.89-RXN; not balanced as written (CPDFORMERROR)
rxn18004 | 4-beta-D-glucan cellobiohydrolase (non-reducing end) | H2O + Cellodextrins <=> beta-Cellobiose | EC 3.2.1.91; MetaCyc 3.2.1.91-RXN, RXN-12420; also called 1,4-beta-D-glucan cellobiohydrolase; 1,4-beta-glucan cellobiosidase; C1 cellulase; CBH 1; not balanced as written (MI:C:-12/H:-20/O:-9/R:-2)
rxn22766 | cellulose 1,4-beta-cellobiosidase (non-reducing end) | H2O + Cellotetraose <=> 2 beta-Cellobiose | EC 3.2.1.91; dG'0 -3.5 +/- 0.0 kcal/mol (openTECR); MetaCyc RXN-12289, RXN-12305
rxn18005 | peptidoglycan beta-N-acetylmuramoylexohydrolase | H2O + O-[-2-acetamido-3-O-(D-1-carboxyethyl)-2-deoxy-beta-D-glucopyranosyl]-2-deoxy-D-glucose => N-Acetyl-D-glucosamine + N-Acetylmuramate | EC 3.2.1.92; dG'0 -3.7 +/- 0.6 kcal/mol (eQuilibrator); MetaCyc 3.2.1.92-RXN; also called beta-2-acetamido-3-O-(D-1-carboxyethyl)-2-deoxy-D-glucoside acetamidodeoxyglucohydrolase; exo-beta-N-acetylmuramidase; exo-beta-acetylmuramidase; peptidoglycan beta-N-acetylmuramidase
rxn18006 | isomaltodextranase | H2O + DEXTRAN <=> Brachiose | EC 3.2.1.94; MetaCyc 3.2.1.94-RXN; also called 1,6-alpha-D-glucan isomaltohydrolase; 6-alpha-D-glucan isomaltohydrolase; G2-dextranase; exo-isomaltohydrolase; not balanced as written (MI:C:-42/H:-70/O:-36/R:-2)
rxn18007 | 1,6-alpha-D-glucan isomaltotriohydrolase | H2O + DEXTRAN <=> Isomaltosaccharide | EC 3.2.1.95; MetaCyc 3.2.1.95-RXN; also called 6-alpha-D-glucan isomaltotriohydrolase; dextran 1,6-alpha-isomaltotriosidase; exo-isomaltotriohydrolase; not balanced as written (MI:C:-36/H:-60/O:-31/R:-2)
rxn18008 | endo-beta-N-acetylglucosaminidase L | H2O + a-glycopeptide-D-mannosyl-Nsup4sup-N-ace <=> CPD-14375 + N-acetyl-D-glucosamine-asparagine | EC 3.2.1.96; MetaCyc 3.2.1.96-RXN; also called N,N'-diacetylchitobiosyl beta-N-acetylglucosaminidase; di-N-acetylchitobiosyl beta-N-acetylglucosaminidase; endo-N-acetyl-beta-D-glucosaminidase; endo-N-acetyl-beta-glucosaminidase; not balanced as written (CPDFORMERROR)
rxn03121 | peptide-D-galactosyl-N-acetyl-alpha-D-galactosaminyl-L-serine D-galactosyl-N-acetyl-galactosaminohydrolase | H2O + D-Galactosyl-3-(N-acetyl-beta-D-galactosaminyl)-L-serine <=> L-Serine + D-Galactosyl-3-N-acetyl-beta-D-galactosamine | EC 3.2.1.97; KEGG R04527; also called D-Galactosyl-3-(N-acetyl-beta-D-galactosaminyl)-L-serine; mucinaminohydrolase; not balanced as written (MI:C:-1/H:1/N:-1/R:-2)
rxn18009 | endo-alpha-N-acetyl-D-galactosaminidase | H2O + CPD-10685 <=> 3-O-beta-D-galactosyl-N-acetyl-alpha-D-galactosamine + Protein-L-serines | EC 3.2.1.97; MetaCyc 3.2.1.97-RXN; also called D-galactosyl-3-(N-acetyl-alpha-D-galactosaminyl)-L-serine mucinaminohydrolase; D-galactosyl-N-acetyl-alpha-D-galactosamine D-galactosyl-N-acetyl-galactosaminohydrolase; endo-alpha-GalNAc-ase; endo-alpha-N-acetylgalactosaminidase
rxn18010 | endo-alpha-N-acetyl-D-galactosaminidase | H2O + CPD-10685 <=> 3-O-beta-D-galactosyl-N-acetyl-alpha-D-galactosamine + Protein-L-serines | EC 3.2.1.97; MetaCyc 3.2.1.97-RXN; also called D-galactosyl-3-(N-acetyl-alpha-D-galactosaminyl)-L-serine mucinaminohydrolase; D-galactosyl-N-acetyl-alpha-D-galactosamine D-galactosyl-N-acetyl-galactosaminohydrolase; endo-alpha-GalNAc-ase; endo-alpha-N-acetylgalactosaminidase; obsolete duplicate of rxn18009
rxn41292 | unnamed reaction | H2O + Core1 <=> beta-D-Galactopyranosyl-(1->3)-N-acetyl-D-galactosamine + Glycoprotein-L-serine-or-L-threonine | EC 3.2.1.97; MetaCyc 3.2.1.97-RXN
rxn18012 | 5-alpha-L-arabinan 5-alpha-L-arabinanohydrolase | H2O + L-Arabinans <=> 1-5-L-Arabinooligosaccharides | EC 3.2.1.99; MetaCyc 3.2.1.99-RXN; also called 1,5-alpha-L-arabinan 1,5-alpha-L-arabinanohydrolase; arabinan endo-1,5-alpha-L-arabinanase; arabinan endo-1,5-alpha-L-arabinosidase (misleading); endo-1,5-alpha-L-arabinanase; not balanced as written (MI:C:10/H:14/O:8)
rxn18013 | 5-alpha-L-arabinan 5-alpha-L-arabinanohydrolase | H2O + L-Arabinans <=> 1-5-L-Arabinooligosaccharides | EC 3.2.1.99; MetaCyc 3.2.1.99-RXN; also called 1,5-alpha-L-arabinan 1,5-alpha-L-arabinanohydrolase; arabinan endo-1,5-alpha-L-arabinanase; arabinan endo-1,5-alpha-L-arabinosidase (misleading); endo-1,5-alpha-L-arabinanase; not balanced as written (MI:C:10/H:14/O:8); obsolete duplicate of rxn18012